3-methoxymorphinan
organism not stated, Comparative Toxicogenomics Database, MeSH C028657

Interactions in context:
- CYP2D6 protein results in increased metabolism of 3-methoxymorphinan (PMID 21606622)
- [CYP2D6 protein results in increased metabolism of 3-methoxymorphinan] which results in increased chemical synthesis of norlevorphanol (PMID 21606622)
- [CYP3A4 protein results in increased metabolism of Dextromethorphan] which results in increased chemical synthesis of 3-methoxymorphinan (PMID 21606622)
